Relations of Homo sapiens CRYM in HumanCyc, through Pathway Commons
The pairs below are inferred automatically from reactions and complexes. Any citations are for those, not for the pair itself.

CRYM controls consumption of thiomorpholine-3-carboxylic acid zwitterion.
CRYM controls production of 3,4-dehydrothiomorpholine-3-carboxylate.